Lipoprotein biosynthesis (diacylglyceryl transfer) in Thermoanaerobacter sp. (strain X514)

Class: Protein modification

Member: Phosphatidylglycerol--prolipoprotein diacylglyceryl transferase, gene lgt (Teth514_2069), UniProt B0K3X0, EC 2.5.1.145
  L-cysteinyl-[prolipoprotein] + a 1,2-diacyl-sn-glycero-3-phospho-(1'-sn-glycerol) = an S-1,2-diacyl-sn-glyceryl-L-cysteinyl-[prolipoprotein] + sn-glycerol 1-phosphate + H(+) [RHEA:56712]
  Location: Cell membrane; Multi-pass membrane protein
  Function: Catalyzes the transfer of the diacylglyceryl group from phosphatidylglycerol to the sulfhydryl group of the N-terminal cysteine of a prolipoprotein, the first step in the formation of mature lipoproteins.
  Evidence for the pathway: by sequence model
